EC 2.4.1.B64: glucosyltransferase Waag (BRENDA)
Reaction: UDP-alpha-D-glucose + alpha-L-glycero-D-manno-heptosyl-(1->3)-alpha-L-glycero-D-manno-heptosyl-(1->5)-[(3-deoxy-alpha-D-manno-oct-2-ulopyranosylonate)-(2->4)]-(3-deoxy-alpha-D-manno-oct-2-ulopyranosylonate)-(2->6)-2-deoxy-2-[[(3R)-3-(dodecanoyloxy)tetradecanoyl]amino]-3-O-[(3R)-3-(tetradecanoyloxy)tetradecanoyl]-4-O-phospho-beta-D-glucopyranosyl-(1->6)-2-deoxy-3-O-[(3R)-3-hydroxytetradecanoyl]-2-[[(3R)-3-hydroxytetradecanoyl]amino]-1-O-phosphono-alpha-D-glucopyranose = UDP + beta-D-glucosyl-(1->3)-alpha-L-glycero-D-manno-heptosyl-(1->3)-alpha-L-glycero-D-manno-heptosyl-(1->5)-[(3-deoxy-alpha-D-manno-oct-2-ulopyranosylonate)-(2->4)]-(3-deoxy-alpha-D-manno-oct-2-ulopyranosylonate)-(2->6)-2-deoxy-2-[[(3R)-3-(dodecanoyloxy)tetradecanoyl]amino]-3-O-[(3R)-3-(tetradecanoyloxy)tetradecanoyl]-4-O-phospho-beta-D-glucopyranosyl-(1->6)-2-deoxy-3-O-[(3R)-3-hydroxytetradecanoyl]-2-[[(3R)-3-hydroxytetradecanoyl]amino]-1-O-phosphono-alpha-D-glucopyranose
Class: Transferases > Glycosyltransferases > Hexosyltransferases
Synonyms: (heptosyl)2-alpha-Kdo-(2->4)-alpha-Kdo-(2->6)-lipid A:UDP-alpha-D-glucose glucosyltransferase, core glucosyltransferase, lipopolysaccharide core biosynthesis protein, RfaG, UDP-glucose:(heptosyl) lipopolysaccharide alpha-1,3-glucosyltransferase, WaaG
BRENDA pathways: lipid A biosynthesis

Protein:
- waaG (P25740); Escherichia coli [Qian 2014, Martinez-Fleites 2006, Landström 2012, Yethon 2000, Liebau 2015, Wang 2016, Liebau 2018, Chen 2020]
- waaG (Q9R2L8); Escherichia coli, Escherichia coli F470 [Muheim 2016]

Natural substrates and products:
- UDP-alpha-D-glucose + alpha-L-glycero-D-manno-heptosyl-(1->3)-alpha-L-glycero-D-manno-heptosyl-(1->5)-[(3-deoxy-alpha-D-manno-oct-2-ulopyranosylonate)-(2->4)]-(3-deoxy-alpha-D-manno-oct-2-ulopyranosylonate)-(2->6)-2-deoxy-3-O-[(3R)-3-(tetradecanoyloxy)tetradecanoyl]-2-[[(3R)-3-(dodecanoyloxy)tetradecanoyl]amino]-4-O-phospho-beta-D-glucopyranosyl-(1->6)-2-deoxy-3-O-[(3R)-3-hydroxytetradecanoyl]-2-[[(3R)-3-hydroxytetradecanoyl]amino]-1-O-phosphono-alpha-D-glucopyranose -> UDP + beta-D-glucosyl-(1->3)-alpha-L-glycero-D-manno-heptosyl-(1->3)-alpha-L-glycero-D-manno-heptosyl-(1->5)-[(3-deoxy-alpha-D-manno-oct-2-ulopyranosylonate)-(2->4)]-(3-deoxy-alpha-D-manno-oct-2-ulopyranosylonate)-(2->6)-2-deoxy-3-O-[(3R)-3-(tetradecanoyloxy)tetradecanoyl]-2-[[(3R)-3-(dodecanoyloxy)tetradecanoyl]amino]-4-O-phospho-beta-D-glucopyranosyl-(1->6)-2-deoxy-3-O-[(3R)-3-hydroxytetradecanoyl]-2-[[(3R)-3-hydroxytetradecanoyl]amino]-1-O-phosphono-alpha-D-glucopyranose; Escherichia coli [Qian 2014]
- UDP-alpha-D-glucose + alpha-L-glycero-D-manno-heptosyl-(1->3)-alpha-L-glycero-D-manno-heptosyl-(1->5)-[(3-deoxy-alpha-D-manno-oct-2-ulopyranosylonate)-(2->4)]-(3-deoxy-alpha-D-manno-oct-2-ulopyranosylonate)-(2->6)-2-deoxy-3-O-[(3R)-3-(tetradecanoyloxy)tetradecanoyl]-2-[[(3R)-3-(dodecanoyloxy)tetradecanoyl]amino]-4-O-phospho-beta-D-glucopyranosyl-(1->6)-2-deoxy-3-O-[(3R)-3-hydroxytetradecanoyl]-2-[[(3R)-3-hydroxytetradecanoyl]amino]-1-O-phosphono-alpha-D-glucopyranose -> UDP + beta-D-glucosyl-(1->3)-alpha-L-glycero-D-manno-heptosyl-(1->3)-alpha-L-glycero-D-manno-heptosyl-(1->5)-[(3-deoxy-alpha-D-manno-oct-2-ulopyranosylonate)-(2->4)]-(3-deoxy-alpha-D-manno-oct-2-ulopyranosylonate)-(2->6)-2-deoxy-3-O-[(3R)-3-(tetradecanoyloxy)tetradecanoyl]-2-[[(3R)-3-(dodecanoyloxy)tetradecanoyl]amino]-4-O-phospho-beta-D-glucopyranosyl-(1->6)-2-deoxy-3-O-[(3R)-3-hydroxytetradecanoyl]-2-[[(3R)-3-hydroxytetradecanoyl]amino]-1-O-phosphono-alpha-D-glucopyranose (the enzyme is involved in the synthesis of the core region of lipopolysaccharides in Escherichia coli); Escherichia coli [Landström 2012]

Substrates and products:
- UDP-alpha-D-glucose + alpha-L-glycero-D-manno-heptosyl-(1->3)-alpha-L-glycero-D-manno-heptosyl-(1->5)-[(3-deoxy-alpha-D-manno-oct-2-ulopyranosylonate)-(2->4)]-(3-deoxy-alpha-D-manno-oct-2-ulopyranosylonate)-(2->6)-2-deoxy-3-O-[(3R)-3-(tetradecanoyloxy)tetradecanoyl]-2-[[(3R)-3-(dodecanoyloxy)tetradecanoyl]amino]-4-O-phospho-beta-D-glucopyranosyl-(1->6)-2-deoxy-3-O-[(3R)-3-hydroxytetradecanoyl]-2-[[(3R)-3-hydroxytetradecanoyl]amino]-alpha-D-glucopyranose -> UDP + beta-D-glucosyl-(1->3)-alpha-L-glycero-D-manno-heptosyl-(1->3)-alpha-L-glycero-D-manno-heptosyl-(1->5)-[(3-deoxy-alpha-D-manno-oct-2-ulopyranosylonate)-(2->4)]-(3-deoxy-alpha-D-manno-oct-2-ulopyranosylonate)-(2->6)-2-deoxy-3-O-[(3R)-3-(tetradecanoyloxy)tetradecanoyl]-2-[[(3R)-3-(dodecanoyloxy)tetradecanoyl]amino]-4-O-phospho-beta-D-glucopyranosyl-(1->6)-2-deoxy-3-O-[(3R)-3-hydroxytetradecanoyl]-2-[[(3R)-3-hydroxytetradecanoyl]amino]-alpha-D-glucopyranose (no activity with UDP-galactose, UDP-glucuronic acid, UDP-galacuronic acid, GDP-mannose, ADP-glucose, or GDP-glucose); Escherichia coli [Qian 2014]
- UDP-alpha-D-glucose + truncated lipopolysaccharide -> UDP + glucosylated truncated lipopolysaccharide (i.e. lipopolysaccharide isolated from a WaaG-deletion strain); Escherichia coli, Escherichia coli F470 [Muheim 2016]

Metals and ions:
- Mg2+ (absolutely required, assay in presence of 25 mM MgCl2); Escherichia coli [Muheim 2016]

Activators (+):
- 3-[(3-cholamidopropyl)dimethylammonio]-1-propanesulfonate (presence of 20 mM in assay, enhances activity); Escherichia coli [Muheim 2016]
- cardiolipin (presence of 1 mM in assay, enhances activity); Escherichia coli [Muheim 2016]
- phosphatidylglycerol (presence of 10 mM in assay, enhances activity); Escherichia coli [Muheim 2016]
- Triton X-100 (activity increases as the Triton X-100 concentration is increased from 0 to 0.2%. Higher concentrations of detergent are inhibitory); Escherichia coli [Qian 2014]

Inhibitors (-):
- a fragment-based screening is carried out and identifies compounds which can be used as starting points for development of potent inhibitors; Escherichia coli [Landström 2012]
- 4-(2-amino-1,3-thiazol-4-yl)phenol; Escherichia coli [Muheim 2016]
- Mg2+; Escherichia coli [Qian 2014]
- Triton X-100 (activity increases as the Triton X-100 concentration is increased from 0 to 0.2%. Higher concentrations of detergent are inhibitory); Escherichia coli [Qian 2014]

IC50:
- 1 mM for 4-(2-amino-1,3-thiazol-4-yl)phenol (pH 7.5, 22°C); Escherichia coli [Muheim 2016]

KM:
- 0.162 mM for UDP-alpha-D-glucose (pH 7.5, 25°C); Escherichia coli [Qian 2014]
- 3.85 mM for alpha-L-glycero-D-manno-heptosyl-(1->3)-alpha-L-glycero-D-manno-heptosyl-(1->5)-[(3-deoxy-alpha-D-manno-oct-2-ulopyranosylonate)-(2->4)]-(3-deoxy-alpha-D-manno-oct-2-ulopyranosylonate)-(2->6)-2-deoxy-2-[[(3R)-3-(dodecanoyloxy)tetradecanoyl]amino]-3-O-[(3R)-3-(tetradecanoyloxy)tetradecanoyl]-4-O-phospho-beta-D-glucopyranosyl-(1->6)-2-deoxy-3-O-[(3R)-3-hydroxytetradecanoyl]-2-[[(3R)-3-hydroxytetradecanoyl]amino]-alpha-D-glucopyranose (pH 7.5, 25°C); Escherichia coli [Qian 2014]

kcat:
- 0.5 s-1 for alpha-L-glycero-D-manno-heptosyl-(1->3)-alpha-L-glycero-D-manno-heptosyl-(1->5)-[(3-deoxy-alpha-D-manno-oct-2-ulopyranosylonate)-(2->4)]-(3-deoxy-alpha-D-manno-oct-2-ulopyranosylonate)-(2->6)-2-deoxy-2-[[(3R)-3-(dodecanoyloxy)tetradecanoyl]amino]-3-O-[(3R)-3-(tetradecanoyloxy)tetradecanoyl]-4-O-phospho-beta-D-glucopyranosyl-(1->6)-2-deoxy-3-O-[(3R)-3-hydroxytetradecanoyl]-2-[[(3R)-3-hydroxytetradecanoyl]amino]-alpha-D-glucopyranose (pH 7.5, 25°C); Escherichia coli [Qian 2014]
- 0.5 s-1 for UDP-alpha-D-glucose (pH 7.5, 25°C); Escherichia coli [Qian 2014]

Function:
- retaining GTs show a front-face catalytic mechanism. Glycosyltransferases GTs constitute a diverse class of enzymes that catalyze the formation of glycosidic bonds. GTs are highly versatile as they catalyze the transfer of sugar moieties from activated donor molecules to a vast amount of acceptor molecules but are at the same time highly specific for donor and acceptor molecules; Escherichia coli [Liebau 2018]
- evolution (comparison of the sequence of MG1655, as the reference genome, and of parent strain ML115 reveals the presence of a 768-bp insertion sequence within lipopolysaccharide (LPS) glucosyltransferase I (WaaG). This mutation is implemented unintentionally during the development of ML115. LAR1 and LAR2 both have restored function of WaaG and a single amino acid change within the beta' subunit of RNA polymerase RpoC, and each has a unique mutation in the BasS-BasR two-component signal transduction system. The shared waaG and rpoC mutations are most likely due to the fact that these strains share a common ancestor); Escherichia coli [Chen 2020]
- malfunction (deletion of waaG has previously been reported to result in a truncated LPS core and loss of flagella. This is consistent with TEM imaging of our strains, in that flagella are visible for LAR1 but not for ML115. Restoration of WaaG increases membrane integrity and increases the membrane rigidity); Escherichia coli [Chen 2020]
- malfunction (mutation of the enzyme results in lipopolysaccharide truncated immediately after the inner core heptose residues, which serve as the sites for phosphorylation. Mutation of waaG also destabilized the outer membrane. Structural analyses of waaG mutant lipopolysaccharide shows that the cause for this phenotype is a decrease in core phosphorylation); Escherichia coli [Yethon 2000]
- physiological function (glycosyltransferase WaaG is involved in the synthesis of lipopolysaccharides (LPS) in Gram-negative bacteria and is previously categorized as a monotopic glycosyltransferase (GT). Membrane-associated GTs have the peculiar property that they catalyze the formation of a glycosidic bond between a hydrophilic donor substrate and a lipid acceptor molecule. Moreover, peripheral GTs can either be membrane-bound or soluble. WaaG binds membranes via electrostatic interactions. There is no specific binding to anionic lipids. WaaG senses the anionic surface charge density of the membrane. The N- and C-terminal domains both associate to the lipid membrane with similar changes in fluorescence properties of a reporter Trp residue positioned in either the N-terminal or C-terminal domain. WaaG is a peripheral membrane protein); Escherichia coli [Liebau 2018]
- physiological function (mutant strains lacking ADP-heptose-LPS heptosyltransferase 2, lipopolysaccharide heptosyltransferase 1 or glucosyltransferase WaaG only synthesize lipopolysaccharide with different lengths. Flagella are observed on the cell surface of the wild-type strain but not the mutant strains. 965genes in the WaaG deleltion mutant are significantly regulated compared to the control strain. Although there are significant transcriptional differences among the ADP-heptose-LPS heptosyltransferase 2, lipopolysaccharide heptosyltransferase 1 or glucosyltransferase mutant strains, genes related to flagella assembly and bacterial chemotaxis are significantly down-regulated in all three strains); Escherichia coli [Wang 2016]
- physiological function (the enzyme is involved in the synthesis of the core region of lipopolysaccharides in Escherichia coli); Escherichia coli [Landström 2012]

Localisation:
- membrane (WaaG is membrane-bound, membrane association mechanism, overview. Binding of WaaG to membranes is analyzed by stopped-flow fluorescence and NMR diffusion experiments. Electrostatic interactions are required to bind WaaG to membranes while mere hydrophobic interactions are not sufficient. WaaG senses the membrane's surface charge density but there is no preferential binding to specific anionic lipids. The binding is weaker than expected for monotopic GTs but similar to peripheral GTs. Therefore, WaaG may be a peripheral GT and this can be of functional relevance in vivo since LPS synthesis occurs only when WaaG is membrane-bound. No C-terminal domain movement is observed under the experimental conditions); Escherichia coli [Liebau 2018]

Variants:
- reverse engineering of a strain of Escherichia coli previously evolved for increased tolerance of octanoic acid (C8), an attractive biorenewable chemical, resulting in increased C8 production, increased butanol tolerance, and altered membrane properties. Evolution is determined to have occurred first through the restoration of WaaG activity, involved in the production of lipopolysaccharides, then an amino acid change in RpoC, a subunit of RNA polymerase, and finally mutation of the BasS-BasR two component system. The WaaG and RpoC mutations both contribute to increased C8 titers, with the RpoC mutation appearing to be the major driver of this effect. Each of these mutations contributes to changes in the cell membrane. Increased membrane integrity and rigidity and decreased abundance of extracellular polymeric substances can be attributed to the restoration of WaaG. The restoration of waaG occurrs first, and relatively quickly, with only the ML115 version of waaG being observed at the end of the second transfer and only the restored version of waaG (waaGR) being observed at the end of the third transfer. The parent strain with restored WaaG (strain YC005) results in a growth rate and final OD. The evolved strain phenotype can be completely attributed to waaGR and rpoCH419P, the basR mutation is not required; Escherichia coli [Chen 2020]
- F322W (site-directed mutagenesis, analysis of the lipid binsing compared to wild-type enzyme); Escherichia coli [Liebau 2018]
- Y115W (site-directed mutagenesis, analysis of the lipid binsing compared to wild-type enzyme); Escherichia coli [Liebau 2018]

Crystal structure:
- an exposed and largely alpha-helical 30-residue sequence, with a net positive charge and several aromatic amino acids, is the putative membrane-interacting region of WaaG. In the presence of dodecylphosphocholine, the membrane-interacting region adopts a three-dimensional structure remarkably similar to the segment in the crystal structure. The interaction of WaaG is conferred at least in part by the membrane-interacting region and electrostatic interactions play a key role in binding. During anchoring of WaaG to the inner membrane of Escherichia coli, the central part of membrane-interacting region inserts into one leaflet of the bilayer. In this model, electrostatic interactions as well as surface-exposed Tyr residues bind WaaG to the membrane Escherichia coli; Escherichia coli [Liebau 2015]
- crystals of the enzyme and of its selenomethionine derivative are grown in 0.1 M MES (pH 6.75), 0.2 M NaBr, and 15% PEG 3350 at a protein concentration of 10 mg/ml. Microseeding is necessary to achieve reproducibility of the crystals. Crystals of the complex of the enzyme with UDP-2F-glucose are prepared by addition of 10 mM UDP-2F-glucose to the protein solution prior to crystallization. The structure of the enzyme is solved by single-wavelength anomalous dispersion with a selenomethionine version of the protein, at a resolution of 1.6 A, in the presence of UDP; Escherichia coli [Martinez-Fleites 2006]

Cloning:
- expression in Escherichia coli; Escherichia coli [Muheim 2016]
- recombinant expression of His-tagged wild-type and mutant enzymes in Escherichia coli strain BL21-AI; Escherichia coli [Liebau 2018]

Purification:
- recombinant His-tagged wild-type and mutant enzymes from Escherichia coli strain BL21-AI by nickel affinity chromatography and dialysis; Escherichia coli [Liebau 2018]

Application:
- analysis (activity assay for WaaG using 14C-labeled UDP-glucose and lipopolysaccharide purified from a WaaG deletion strain of Escherichia coli. Addition of the lipids phosphatidylglycerol and cardiolipin, as well as the detergent 3-[(3-cholamidopropyl)dimethylammonio]-1-propanesulfonate increase activity); Escherichia coli [Muheim 2016]

Names used:
- (heptosyl)2-alpha-Kdo-(2->4)-alpha-Kdo-(2->6)-lipid A:UDP-alpha-D-glucose glucosyltransferase; Escherichia coli [Qian 2014]
- core glucosyltransferase; Escherichia coli [Yethon 2000]
- glycosyltransferase WaaG; Escherichia coli [Liebau 2018]
- lipopolysaccharide core biosynthesis protein; Escherichia coli [Wang 2016]
- lipopolysaccharide glucosyltransferase I; Escherichia coli [Chen 2020]
- LPS glucosyltransferase I; Escherichia coli [Chen 2020]
- RfaG; Escherichia coli [Liebau 2015, Wang 2016]
- UDP-glucose:(heptosyl) lipopolysaccharide alpha-1,3-glucosyltransferase; Escherichia coli [Qian 2014]
- WaaG; Escherichia coli [Qian 2014, Landström 2012, Yethon 2000, Muheim 2016, Wang 2016, Liebau 2018, Chen 2020]

References:
[Qian 2014] Qian, J.; Garrett, T.A.; Raetz, C.R. In vitro assembly of the outer core of the lipopolysaccharide from Escherichia coli K-12 and Salmonella typhimurium (2014), Biochemistry, 53, 1250-1262.
[Martinez-Fleites 2006] Martinez-Fleites, C.; Proctor, M.; Roberts, S.; Bolam, D.N.; Gilbert, H.J.; Davies, G.J. Insights into the synthesis of lipopolysaccharide and antibiotics through the structures of two retaining glycosyltransferases from family GT4 (2006), Chem. Biol., 13, 1143-1152.
[Landström 2012] Landström, J.; Persson, K.; Rademacher, C.; Lundborg, M.; Wakarchuk, W.; Peters, T.; Widmalm, G. Small molecules containing hetero-bicyclic ring systems compete with UDP-Glc for binding to WaaG glycosyltransferase (2012), Glycoconj. J., 29, 491-502.
[Yethon 2000] Yethon, J.A.; Vinogradov, E.; Perry, M.B.; Whitfield, C. Mutation of the lipopolysaccharide core glycosyltransferase encoded by waaG destabilizes the outer membrane of Escherichia coli by interfering with core phosphorylation (2000), J. Bacteriol., 182, 5620-5623.
[Muheim 2016] Muheim, C.; Bakali, A.; Engstroem, O.; Wieslander, A.; Daley, D.O.; Widmalm, G. Identification of a fragment-based scaffold that inhibits the glycosyltransferase WaaG from Escherichia coli (2016), Antibiotics, 5, 10.
[Liebau 2015] Liebau, J.; Pettersson, P.; Szpryngiel, S.; Maeler, L. Membrane interaction of the glycosyltransferase WaaG (2015), Biophys. J., 109, 552-563.
[Wang 2016] Wang, Z.; Wang, J.; Ren, G.; Li, Y.; Wang, X. Deletion of the genes waaC, waaF, or waaG in Escherichia coli W3110 disables the flagella biosynthesis (2016), J. Basic Microbiol., 56, 1021-1035.
[Liebau 2018] Liebau, J.; Fu, B.; Brown, C.; Maeler, L. New insights into the membrane association mechanism of the glycosyltransferase WaaG from Escherichia coli (2018), Biochim. Biophys. Acta, 1860, 683-690 .
[Chen 2020] Chen, Y.; Boggess, E.; Ocasio, E.; Warner, A.; Kerns, L.; Drapal, V.; Gossling, C.; Ross, W.; Gourse, R.; Shao, Z.; Dickerson, J.; Mansell, T.; Jarboe, L. Reverse engineering of fatty acid-tolerant Escherichia coli identifies design strategies for robust microbial cell factories (2020), Metab. Eng., 61, 120-130 .